D-galactose 6-phosphate degradation in Streptococcus equi subsp. zooepidemicus (strain H70)

Class: Carbohydrate metabolism

Sub-pathway: D-tagatose 6-phosphate from D-galactose 6-phosphate
Step 1 of 1: Galactose-6-phosphate isomerase subunit LacA, gene lacA (SZO_15290), UniProt C0MDX6, EC 5.3.1.26
  aldehydo-D-galactose 6-phosphate = keto-D-tagatose 6-phosphate [RHEA:13033]
  Evidence for the pathway: by sequence model
Step 1 of 1: Galactose-6-phosphate isomerase subunit LacB, gene lacB (SZO_15280), UniProt C0MDX5, EC 5.3.1.26
  aldehydo-D-galactose 6-phosphate = keto-D-tagatose 6-phosphate [RHEA:13033]
  Evidence for the pathway: by sequence model
